Erythropoietin
Rattus norvegicus, Comparative Toxicogenomics Database, MeSH D004921

Effects on cell and tissue processes:
- 2-(4-morpholinyl)-8-phenyl-4H-1-benzopyran-4-one inhibits the reaction [Erythropoietin inhibits the reaction [Doxorubicin results in increased apoptotic process]], in Heart Ventricles, Muscle Cells (PMID 17250809)
- Erythropoietin inhibits the reaction [Doxorubicin results in increased apoptotic process], in Heart Ventricles, Muscle Cells (PMID 17250809)
